Regulated entity: PRKAG1
Type: protein
Organism: Homo sapiens
Identifier: P54619
Protein name: 5'-AMP-activated protein kinase subunit gamma-1

Curated causal relations that act on it:
ADP (chemical) up-regulates PRKAG1 by chemical activation; target in AMPK.
  Evidence (PMID 21399626; Homo sapiens): Amp binding to the gamma-regulatory domain promotes phosphorylation by the upstream kinase, protects the enzyme against dephosphorylation, as well as causing allosteric activation.Adp also stimulates phosphorylation, without stimulating already phosphorylated catalytic subunit. Atp promotes dephosphorylation of catalytic subunit, rendering the ampk enzyme inactive.

acadesine (chemical) up-regulates PRKAG1 by chemical activation; target in AMPK.
  Evidence (PMID 16879084; Homo sapiens): The activation of the ampk pathway by exendin-4 was induced by aicar, which was inhibited by compound c.

PRKDC (DNA-dependent protein kinase catalytic subunit) up-regulates the activity of PRKAG1 by phosphorylation at Ser192 (KPEFMSKsLEELQIG), Thr284 (LKCYLHEtLETIINR).
  Evidence (PMID 31983282; in vitro): PRKDC interacted with the AMPK complex and phosphorylated its nucleotide-sensing γ1 subunit PRKAG1/AMPKγ1 at Ser192 and Thr284, both events being significantly reduced upon the activation of the AMPK complex. Alanine substitutions of PRKDC phosphorylation sites in PRKAG1 reduced AMPK complex activation without affecting its nucleotide sensing capacity.

ATP (small molecule) down-regulates PRKAG1 by chemical inhibition; acting in AMPK; target in AMPK.
  Evidence (PMID 21399626; Homo sapiens): Atp promotes dephosphorylation of catalytic subunit, rendering the ampk enzyme inactive
  Evidence (PMID 21680840; Homo sapiens): AMPK is an ___ heterotrimer activated by decreasing concentrations of adenosine triphosphate (ATP) and increasing AMP concentrations.